Enzyme: Transferred to 1.7.1.4
EC 1.6.6.4
Class: Oxidoreductases > Acting on NADH or NADPH > With a nitrogenous group as acceptor

Comment
* Transferred entry: nitrite reductase [NAD(P)H]. Now EC 1.7.1.4, nitrite reductase [NAD(P)H]

History
* EC 1.6.6.4 created 1961, deleted 2002
